Drug: Freeze-dried recombinant herpes zoster vaccine (prepared from Chinese hamster ovary cells)
KEGG drug D11562
Also called: Zoster vaccine recombinant, adjuvanted; Shingrix (TN)

Efficacy:
  Active immunization (herpes zoster)

Diseases:
  Herpes zoster

Targets:
  Varicella zoster virus surface glycoprotein E

Classification:
  Anatomical Therapeutic Chemical (ATC) classification > J ANTIINFECTIVES FOR SYSTEMIC USE > J07 VACCINES > J07B VIRAL VACCINES > J07BK Varicella zoster vaccines > J07BK03 Zoster, purified antigen
  Therapeutic category of drugs in Japan > 6  Agents against pathologic organisms and parasites > 63  Biological preparations > 631  Vaccines > 6313  Viral vaccines

Comment:
  Therapeutic category: 6313
  ATC code: J07BK03
  Product: D11562<JP/US>

Cross-references:
  PubChem: 384585538
